Sofalcone (JAN)
KEGG drug D01956
Also called: Solon (TN)

Properties
Formula: C27H30O6
Exact mass: 450.2042
Mol weight: 450.52

Efficacy
Anti-ulcerative, Mucosal protectant

Interactions
Drug interaction

Class
Gastrointestinal agent
DG01975  Agents for peptic ulcer
DG02008  Gastric mucosal protectant

Classification
Therapeutic category of drugs in Japan > 2  Agents affecting individual organs > 23  Digestive organ agents > 232  Peptic ulcer agents > 2329  Others
Classification of Japanese OTC drugs > Agents for digestive organs > 10 Antacids
Risk category of Japanese OTC drugs > Second-class OTC drugs > Inorganic and organic chemicals > Sofalcone
Drug groups > Gastrointestinal agent > DG01975  Agents for peptic ulcer > DG02008  Gastric mucosal protectant
Rx-to-OTC switch list in Japan [br08314.html]

Comment
Therapeutic category: 2329
Product: D01956<JP>

Cross-references
CAS: 64506-49-6
PubChem: 7849018
LigandBox: D01956
NIKKAJI: J23.624A
